Organism: Chlorobaculum parvum (strain DSM 263 / NCIMB 8327) (Chlorobium vibrioforme subsp. thiosulfatophilum)

Sub-pathway: phosphatidylethanolamine from CDP-diacylglycerol
Step 2 of 2: Phosphatidylserine decarboxylase proenzyme, gene psd (Cpar_0571), UniProt B3QM38, EC 4.1.1.65
  a 1,2-diacyl-sn-glycero-3-phospho-L-serine + H(+) = a 1,2-diacyl-sn-glycero-3-phosphoethanolamine + CO2 [RHEA:20828]
  Cofactors: pyruvate
  Location: Cell membrane; Peripheral membrane protein
  Evidence for the pathway: by sequence model

Pathway: phosphatidylethanolamine biosynthesis (phospholipid metabolism) in Chlorobaculum parvum (strain DSM 263 / NCIMB 8327) (Chlorobium vibrioforme subsp. thiosulfatophilum).
